Laminin-511 complex
Organism: Mus musculus
Complex Portal accession: CPX-3016
Also called: LM-511; Laminin-10 complex
Assembly: Heterotrimer.

Major component of basment membranes which binds to cells via a high affinity, cell-surface receptor. Role in the attachment, migration and organization of cells into tissues during embryonic development by interacting with other extracellular matrix components. The matrix assembly and cell adhesion activity of laminin-511 is induced by the beta-3 chain short arm of laminin-5 (CPX-3012).

Properties: Complex glycoprotein, consisting of three different polypeptide chains (alpha, beta, gamma), which are bound to each other by disulfide bonds into a cross-shaped molecule comprising one long and three short arms with globules at each end.

Gene Ontology: laminin-10 complex (GO:0043259); extracellular matrix structural constituent (GO:0005201); regulation of cell migration (GO:0030334); regulation of embryonic development (GO:0045995); regulation of cell adhesion (GO:0030155)

Components:
- Lamc1 (Laminin subunit gamma-1, UniProt P02468), 1 copy
- Lamb1 (Laminin subunit beta-1, UniProt P02469), 1 copy
- Lama5 (Laminin subunit alpha-5, UniProt Q61001), 1 copy

Evidence: physical interaction evidence used in manual assertion (ECO:0000353); intact:EBI-8584970
References: PMID 17453709